Keratosis linearis with ichthyosis congenita and sclerosing keratoderma
KEGG disease H00790
Also called: KLICK syndrome
Category: Congenital malformation

Keratosis linearis with ichthyosis congenita and sclerosing keratoderma (KLICK) syndrome is a rare combination of congenital ichthyosis, sclerosing palmoplantar keratoderma with pseudoainhum, and bizarre linear hyperkeratotic papules on the flexural side of large joints. There is no associated systemic involvement. The disease is inherited as an autosomal-recessive trait.

Genes:
  POMP (proteasome maturation protein)

Pathways:
  Proteasome (hsa03050)

Classification:
  Human diseases in ICD-11 classification > 14 Diseases of the skin > Genetic or developmental disorders affecting the skin > EC20  Genetic disorders of keratinisation

Cross-references:
  ICD-11: EC20.0Y
  MeSH: C566600
  OMIM: 601952

References:
  Vahlquist A et al. Keratosis linearis with ichthyosis congenita and sclerosing keratoderma (KLICK-syndrome): a rare, autosomal recessive disorder of keratohyaline formation? Acta Derm Venereol 77:225-7 (1997) PMID:9188877
  Baeta IG et al. Do you know this syndrome? An Bras Dermatol 86:605-7 (2011) doi:10.1590/S0365-05962011000300036
  Dahlqvist J et al. A single-nucleotide deletion in the POMP 5' UTR causes a transcriptional switch and altered epidermal proteasome distribution in KLICK genodermatosis. Am J Hum Genet 86:596-603 (2010) doi:10.1016/j.ajhg.2010.02.018
  Horev L et al. Aggressive cutaneous squamous cell carcinoma in a patient with KLICK. J Am Acad Dermatol 64:e128-30 (2011) doi:10.1016/j.jaad.2010.12.030
